# Oblongolide
KEGG compound C09519

## Properties
  Formula: C14H20O2
  Exact mass: 220.1463
  Mol weight: 220.3074

## Cross-references
  CAS: 97344-05-3
  PubChem: 11710
  ChEBI: 7715
  KNApSAcK: C00003340
  3DMET: B03042
  NIKKAJI: J696.346C
